farnesyl diphosphatase
Rhea reaction RHEA:27526

Enzyme classification: EC 3.1.7.6, farnesyl diphosphatase
Equation: (2E,6E)-farnesyl diphosphate + H2O = (2E,6E)-farnesol + diphosphate
Left side:
- (2E,6E)-farnesyl diphosphate [2-trans,6-trans-farnesyl diphosphate(3−)]: CHEBI:175763; formula C15H25O7P2, charge -3; SMILES CC(C)=CCC/C(C)=C/CC/C(C)=C/COP(=O)([O-])OP(=O)([O-])[O-]
- H2O [water]: CHEBI:15377; formula H2O, charge 0; SMILES O
Right side:
- (2E,6E)-farnesol [(2-trans,6-trans)-farnesol]: CHEBI:16619; formula C15H26O, charge 0; SMILES CC(C)=CCC/C(C)=C/CC/C(C)=C/CO
- diphosphate [diphosphate(3−)]: CHEBI:33019; formula HO7P2, charge -3; SMILES O=P([O-])([O-])OP(=O)([O-])O
Reaction SMILES (left to right): CC(C)=CCC/C(C)=C/CC/C(C)=C/COP(=O)([O-])OP(=O)([O-])[O-].[H]O[H]>>CC(C)=CCC/C(C)=C/CC/C(C)=C/CO.O=P([O-])([O-])OP(=O)([O-])O
Status: approved, chemically balanced.
Cross-references: MetaCyc RXN-8617

Enzymes curated in Swiss-Prot (3 proteins, 3 organisms):
- Bacillus subtilis (strain 168): yisP, Farnesyl diphosphate phosphatase YisP (O06728; experimental; PMID:25308276)
- Saccharomyces cerevisiae (strain ATCC 204508 / S288c) (Baker's yeast): PHO8, Repressible alkaline phosphatase (P11491; experimental; PMID:16484724)
- Zea mays (Maize): TPS1, Acyclic sesquiterpene synthase (Q84ZW8; physiological direction left-to-right; experimental; PMID:12481088)

Literature: PMID:4288361, PMID:12481088, PMID:16484724
